One subsystem of Model Exported from COBRA Toolbox (BioModels MODEL2408040004), a genome-scale metabolic model of an unnamed organism: 17 reactions and 8 genes.

reaction | equation | compartment | EC | gene rule | PMID
BUTAN13 | 2-Acetolactate -> Carbon dioxide + Acetoin | cytoplasm | 4.1.1.5 | COBRAProtein66 [MELS_0494] | -
BUTAN22 | vinylacetyl-CoA <-> Crotonoyl-CoA | cytoplasm | 5.3.3.3 | COBRAProtein73 [MELS_0342] | -
BUTAN8 | 2 NADH + Oxidized ferredoxin + Crotonoyl-CoA -> Hydron + 2 NAD+ + Reduced ferredoxin + Butyryl-CoA | cytoplasm | 1.3.8.1 | - | -
BUTAN16 | Acetate + Butyryl-CoA -> Butyrate + Acetyl-CoA | cytoplasm | 2.8.3.8 | - | -
BUTAN20 | Acetyl-CoA + 4-hydroxybutanoate <-> Acetate + 4-hydroxybutyryl-CoA | cytoplasm | 2.8.3.- | COBRAProtein72 [MELS_0341] | -
BUTAN21 | 4-hydroxybutyryl-CoA -> H2O + Crotonoyl-CoA | cytoplasm | 4.2.1.120 | COBRAProtein73 [MELS_0342] | -
HEXAN5 | Acetate + Hexanoyl-CoA -> Hexanoate + Acetyl-CoA | cytoplasm | 2.8.3.8 | - | -
PENT2 | Hydron + NADH + 3-Oxo-Pentanoyl-CoA -> NAD+ + 3-Hydroxy-Pentanoyl-CoA | cytoplasm | 1.1.1.157 | COBRAProtein58 [MELS_1448] | -
PENT3 | 3-Hydroxy-Pentanoyl-CoA -> H2O + trans-Pen-2-enoyl-CoA | cytoplasm | 4.2.1.17 | COBRAProtein60 [MELS_0462] or COBRAProtein61 [MELS_1449] or COBRAProtein59 [MELS_0035] | -
PENT4 | 2 NADH + Oxidized ferredoxin + trans-Pen-2-enoyl-CoA -> Hydron + 2 NAD+ + Reduced ferredoxin + Pentanoyl-CoA | cytoplasm | 1.3.8.1 | - | -
BUTAN6 | Hydron + NADH + Acetoacetyl-CoA -> NAD+ + 3-Hydroxybutanoyl-CoA | cytoplasm | 1.1.1.157 | COBRAProtein58 [MELS_1448] | -
BUTAN7 | 3-Hydroxybutanoyl-CoA -> H2O + Crotonoyl-CoA | cytoplasm | 4.2.1.17 | - | -
BUTAN19 | Hydron + NADH + Succinate semialdehyde <-> NAD+ + 4-hydroxybutanoate | cytoplasm | 1.1.1.61 | - | -
HEXAN2 | Hydron + NADH + 3-Oxohexanoyl-CoA -> NAD+ + S-3-Hydroxyhexanoyl-CoA | cytoplasm | 1.1.1.157 | COBRAProtein58 [MELS_1448] | -
HEXAN3 | S-3-Hydroxyhexanoyl-CoA -> H2O + trans-2-Hexenoyl-CoA | cytoplasm | 4.2.1.17 | - | -
HEXAN4 | 2 NADH + Oxidized ferredoxin + trans-2-Hexenoyl-CoA -> Hydron + 2 NAD+ + Reduced ferredoxin + Hexanoyl-CoA | cytoplasm | 1.3.8.1 | - | -
PENT5 | Propionate + Pentanoyl-CoA -> Pentanoic acid + Propionyl-CoA | cytoplasm | 2.8.3.8 | COBRAProtein64 [MELS_0033] | -

Genes: COBRAProtein58, COBRAProtein60, COBRAProtein61, COBRAProtein59, COBRAProtein64, COBRAProtein66, COBRAProtein72, COBRAProtein73

Subsystem: Butanoate metabolism